Reaction: Cholesterol ester (from FULLR2) (MNXM10930) + 1-[(8Z,11Z,14Z)-icosatrienoyl]-sn-glycero-3-phosphocholine (MNXM60757) = cholesterol (MNXM726122) + phosphatidylcholine(1+) (MNXM726687)
Not balanced or not checked.
Compounds:
- Cholesterol ester (from FULLR2) (MNXM10930; biggM:xolest2_hs), C28H45O2*, charge 0, SMILES [*]C(=O)O[C@H]1CC[C@@]2(C)C(=CC[C@H]3[C@@H]4CC[C@H]([C@H](C)CCCC(C)C)[C@@]4(C)CC[C@@H]32)C1
- 1-[(8Z,11Z,14Z)-icosatrienoyl]-sn-glycero-3-phosphocholine (MNXM60757; chebi:86256), C28H52NO7P, charge 0, SMILES CCCCC/C=C\C/C=C\C/C=C\CCCCCCC(=O)OC[C@@H](O)COP(=O)([O-])OCC[N+](C)(C)C
- cholesterol (MNXM726122; chebi:16113), C27H46O, charge 0, SMILES CC(C)CCC[C@@H](C)[C@H]1CC[C@H]2[C@@H]3CC=C4C[C@@H](O)CC[C@]4(C)[C@H]3CC[C@]12C
- phosphatidylcholine(1+) (MNXM726687; chebi:49183), C10H19NO8P*2, charge 1, SMILES [*]C(=O)OCC(COP(=O)(O)OCC[N+](C)(C)C)OC([*])=O

The same reaction in each source database:
- BiGG: Cholesterol ester (from FULLR2) + 1-Dihomo-Linolenoylglycerophosphocholine (20:3, Delta 8, 11, 14), Lysopc A C20:3 = Chsterol c + Phosphatidylcholine (homo sapiens)

Names: Lecithin-Cholesterol Acyltransferase, Formation of 1-Dihomo-Linolenoylglycerophosphocholine (20:3, Delta 8, 11, 14)

Source identifiers: BiGG LCAT49e
MetaNetX MNXR159138
